Comparison of previously and newly proposed camalexin pathways
Structural Complexity, Differential Response to Infection, and Tissue Specificity of Indolic and Phenylpropanoid Secondary Metabolism in Arabidopsis Roots. Paweł Bednarek, et al. Plant Physiol. 2005 Jun;138(2):1058-1070. PMC1150420, Figure 9

Comparison of previously and newly proposed camalexin pathways. A, Pathway combining proposals of ; ; and . B, Alternative pathway proposed on the basis of results of this article.
